Relations of Homo sapiens FIGNL1 in Comparative Toxicogenomics Database, through Pathway Commons
Pathway Commons computed the links between genes from records about chemicals. Many just mean that two genes share a chemical or a treatment in the cited papers.

FIGNL1 has its expression controlled by NOG [PMID 27188386].
FIGNL1 has its state changed by AQP7 [PMID 11972053, 32406909]; AQP9 [PMID 11972053, 19341753, 32406909]; AS3MT [PMID 28537708, 32406909]; CTSL [PMID 23968587, 32406909]; GSTO1 [PMID 16930657, 32406909]; PNP [PMID 12928150, 19248796, 32406909]; SLCO1B1 [PMID 16479312, 32406909].
FIGNL1 is affected by 17beta-estradiol [PMID 19167446, 32145629]; Dasatinib [PMID 20579391]; Enterolactone [PMID 19167446]; N(alpha)-methyl-L-tryptophan [PMID 31054353]; Resveratrol [PMID 19167446]; aflatoxin B1 [PMID 20106945, 22100608, 23630614]; all-trans-retinoic acid [PMID 33167477]; aristolochic acid A [PMID 33212167]; arsenite(3-) [PMID 32406909]; atrazine [PMID 22378314, 31315571]; benzo[a]pyrene [PMID 27901495, 32234424, 32417428]; benzo[a]pyrene diol epoxide I [PMID 20382639]; bis(2-chloroethyl) sulfide [PMID 25102026]; calcitriol [PMID 21592394]; cisplatin [PMID 27594783]; cobalt dichloride [PMID 19320972]; copper(II) sulfate [PMID 19549813]; coumestrol [PMID 19167446]; cyclosporin A [PMID 20106945, 25562108]; dicrotophos [PMID 28302478]; dorsomorphin [PMID 27188386]; hydrogen peroxide [PMID 20044591]; methylmercury chloride [PMID 28001369]; niclosamide [PMID 36318118]; ozone [PMID 35430440].
FIGNL1 is affected by paracetamol [PMID 22230336]; phenylmercury acetate [PMID 26272509, 27188386]; propanal [PMID 26079696]; quercetin [PMID 21632981]; sunitinib [PMID 31533062]; testosterone [PMID 21592394]; thapsigargin [PMID 22378314]; valproic acid [PMID 24896083, 25979313, 29154799]; zoledronic acid [PMID 20977926].
FIGNL1 is in a complex with G3BP1.